A drug

## Properties
- Formula: C19H21NS
- Exact mass: 295.1395
- Mol weight: 295.44

## Efficacy
- Anabolic, Antidepressant, Antimigraine, Serotonin receptor antagonist

## Targets
- HTR2
- HTR1

## Pathways of the targets
- Neuroactive ligand-receptor interaction (hsa04080)
- Serotonergic synapse (hsa04726)

Name of this drug: Pizotyline (USAN)
KEGG drug D05523
Also called: Pizotifen (INN); Sandomigran (TN)

## Classification
- Anatomical Therapeutic Chemical (ATC) classification > N NERVOUS SYSTEM > N02 ANALGESICS > N02C ANTIMIGRAINE PREPARATIONS > N02CX Other antimigraine preparations > N02CX01 Pizotifen
- Target-based classification of drugs > G Protein-coupled receptors > Rhodopsin family > Serotonin > HTR1
- Target-based classification of drugs > G Protein-coupled receptors > Rhodopsin family > Serotonin > HTR2

## Comment
- ATC code: N02CX01
- Chemical structure group: DG00842

## Cross-references
- CAS: 15574-96-6
- PubChem: 47207192
- LigandBox: D05523
- NIKKAJI: J9.608C
